Isocryptolepine - effect of drug on gene transcription

Organism: Plasmodium falciparum 3D7
Source: Malaria Parasite Metabolic Pathways (MPMP)

Category: Drug > Resistance

Roles in the map and the genes that fill them:
- PF3D7_0605800
- PF3D7_0704200: RNA cytosine C(5)-methyltransferase, putative
- PF3D7_0823200: RNA-binding protein, putative
- PF3D7_1417200: CCR4-NOT transcription complex subunit not1, putative
- PF3D7_0511000: translationally-controlled tumor protein homolog
- PF3D7_1130100: 60S ribosomal protein L38
- PF3D7_0310600: SAC3/GNAP family-related protein, putative
- PF3D7_1341200: 60S ribosomal protein L18, putative
- PF3D7_0306900: 40S ribosomal protein S23, putative
- PF3D7_0618300
- PF3D7_1010600
- PF3D7_0913200: elongation factor 1-beta
- PF3D7_1474800: proteasome subunit alpha type-1, putative
- PF3D7_1353800: proteasome subunit alpha type-4, putative
- PF3D7_1356300: ubiquitin-conjugating enzyme E2, putative
- PF3D7_1232100: 60 kDa chaperonin
- PF3D7_0930600: peptidyl-prolyl cis-trans isomerase
- PF3D7_1344200: PfHsp70-y
- PF3D7_0907400: ATP-dependent protease ATPase subunit ClpY
- PF3D7_0216700
- PF3D7_0626800: pyruvate kinase
- PF3D7_0922200: S-adenosylmethionine synthetase
- PF3D7_0513300
- PF3D7_1325100: phosphoribosylpyrophosphate synthetase
- PF3D7_1436000: glucose-6-phosphate isomerase
- PF3D7_1235600: serine hydroxymethyltransferase
- PF3D7_0515300: phosphatidylinositol 3-kinase
- PF3D7_1353400: Ran-binding protein, putative
- PF3D7_1219100: clathrin heavy chain, putative
- PF3D7_1149000
- PF3D7_0424600: plasmodium exported protein (phistb)
- PF3D7_1370300
- PF3D7_0830800: surface-associated interspersed protein 8.2 (SURFIN 8.2)
- PF3D7_0936800: Plasmodium exported protein (PHISTc), unknown function
- PF3D7_0700800: Pfmc-2TM Maurer's cleft two transmembrane protein
- PF3D7_0937100: Plasmodium exported protein, unknown function
- PF3D7_0919000: nucleosome assembly protein
- PF3D7_0418600
- PF3D7_0935800: cytoadherence linked asexual protein 9
- PF3D7_0217100: ATP synthase subunit alpha, mitochondrial
- PF3D7_1129100: parasitophorous vacuolar protein 1
- PF3D7_0724400: mitochondrial import inner membrane translocase subunit TIM14, putative
- PF3D7_1246200: actin I
- PF3D7_0624900
- PF3D7_1228800: WD repeat-containing protein, putative
- PF3D7_0522400: conserved Plasmodium protein, unknown function
- PF3D7_1407600: conserved Plasmodium protein, unknown function
- PF3D7_0915300: heptatricopeptide repeat-containing protein, putative
- PF3D7_1426800: conserved Plasmodium protein, unknown function
- PF3D7_1447400: conserved Plasmodium protein, unknown function
- PF3D7_0819800: conserved Plasmodium protein, unknown function
- PF3D7_0607700: conserved Plasmodium protein, unknown function
- PF3D7_1443200: heptatricopeptide repeat-containing protein, putative
- PF3D7_0604500
- PF3D7_1321300: conserved Plasmodium membrane protein, unknown function
- PF3D7_1002400: transformer-2 protein homolog beta, putative
- PF3D7_1440400: zinc finger protein, putative
- PF3D7_0818400: rRNA-processing protein fcf1, putative
- PF3D7_0923900: polyadenylate-binding protein 2, putative
- PF3D7_0507100: 60S ribosomal protein L4
- PF3D7_1302800: 40S ribosomal protein S7, putative
- PF3D7_1338200: 60s ribosomal protein l6, putative
- PF3D7_0614500: 60S ribosomal protein L19
- PF3D7_0814000: 60S ribosomal protein L13-2, putative
- PF3D7_1027800: 60S ribosomal protein L3
- PF3D7_0322900
- PF3D7_0528200: eukaryotic translation initiation factor 3 subunit E, putative
- PF3D7_1421200: 40S ribosomal protein S25
- PF3D7_0716800: eukaryotic translation initiation factor 3 subunit I, putative
- PF3D7_1142600: 60S ribosomal protein L35ae, putative
- PF3D7_0710600: 60S ribosomal protein L34
- PF3D7_1408100: plasmepsin III histo-aspartic protease
- PF3D7_0505800: small ubiquitin-related modifier
- PF3D7_1126100: autophagy-related protein 7, putative
- PF3D7_0527500
- PF3D7_0728600: ring zinc finger protein, putative
- PF3D7_1306500: MORN repeat protein, putative
- PF3D7_1123200: F-box protein FBXL2, putative
- PF3D7_0802200: 1-cys peroxiredoxin
- PF3D7_1352500: thioredoxin-related protein, putative
- PF3D7_0624000: hexokinase
- PF3D7_0416800: small GTP-binding protein sar1
- PF3D7_0512600: ras-related protein Rab-1B
- PF3D7_0936000
- PF3D7_1303500
- PF3D7_0903700: alpha tubulin 1
- PF3D7_0905300: dynein heavy chain, putative
- PF3D7_0905400
- PF3D7_0727100: conserved Plasmodium protein, unknown function
- PF3D7_0724500: conserved Plasmodium protein, unknown function
- PF3D7_0831400: Plasmodium exported protein, unknown function
- PF3D7_1303800: conserved Plasmodium protein, unknown function
- PF3D7_0529800: conserved Plasmodium protein, unknown function
- PF3D7_0308100: zinc finger protein, putative
- PF3D7_1423500: conserved Plasmodium protein, unknown function
- PF3D7_1238500: conserved Plasmodium protein, unknown function
- PF3D7_0508900: protein aap6
- PF3D7_1433200: conserved Plasmodium protein, unknown function
- PF3D7_1208500: conserved Plasmodium protein, unknown function
- PF3D7_1024900: conserved Plasmodium protein, unknown function
- PF3D7_1132100: RNA-binding protein, putative
- PF3D7_1130500: conserved oligomeric Golgi complex subunit 2
- PF3D7_1412400: 1-phosphatidylinositol-3-phosphate 5-kinase
- PF3D7_1328200
- PF3D7_0705100
- PF3D7_0904300: conserved protein, unknown function
- PF3D7_1131600
- PF3D7_1308400
- PF3D7_0927400: conserved Plasmodium protein, unknown function
